# D-tryptophan N-malonyltransferase
EC 2.3.1.112
Class: Transferases > Acyltransferases > Transferring groups other than aminoacyl groups
Systematic name: malonyl-CoA:D-tryptophan N-malonyltransferase

## Reaction
* malonyl-CoA + D-tryptophan = CoA + N2-malonyl-D-tryptophan

## Reactions in KEGG
* Malonyl-CoA + D-Tryptophan <=> CoA + N2-Malonyl-D-tryptophan (R02482)

## Substrates
* malonyl-CoA; D-tryptophan

## Products
* CoA; N2-malonyl-D-tryptophan

## Comment
* 1-Aminocyclopropane-1-carboxylate can act instead of malonyl-CoA.

## History
* EC 2.3.1.112 created 1989

## References
* Matern U et al. N-malonyltransferases from peanut. Arch Biochem Biophys 235:218-27 (1984) PMID:6497391
